N,N-Dimethylaniline (cpd01835) in ModelSEED biochemistry

formula C8H11N, charge 0, mass 121.0; SMILES CN(C)c1ccccc1; InChIKey JLTDJTHDQAWBAV-UHFFFAOYSA-N

Synonyms: Dimethylaminobenzene; Dimethylaniline; Dimethylphenylamine; N,N-Dimethyl-N-phenylamine; N,N-Dimethylbenzenamine; N,N-Dimethylbenzeneamine; N,N-Dimethylphenylamine

KEGG C02846; MetaCyc NN-DIMETHYLANILINE; ChEBI 16269

Consumed in:
- NADPH + O2 + H+ + N,N-Dimethylaniline => H2O + NADP + N,N-Dimethylaniline N-oxide (rxn02398, EC 1.14.13.8)
- NADPH + O2 + N,N-Dimethylaniline <=> NADP + N,N-Dimethylaniline N-oxide (rxn30560, EC 1.14.13.8-)